Reaction: D-glucose (MNXM1364061) + salicyl alcohol (MNXM1855) = salicin (MNXM2561) + H2O (WATER)
Mass and charge balanced.

The same reaction in each source database:
- BiGG: D-Glucose + 2-(Hydroxymethyl)phenol = H2O H2O + Salicin C13H18O7
- SABIO-RK: H2O + Salicin = D-Glucose + Salicyl alcohol

Names: Salicin hydrolase; beta-glucosidase
EC numbers: 3.2.1.21 (beta-glucosidase)
Source identifiers: BiGG SALCNH, SABIO-RK 12772
MetaNetX MNXR146367
